Schematic model for changes of sugar catabolism caused by overexpression of SigE
Genetic Engineering of Group 2 σ Factor SigE Widely Activates Expressions of Sugar Catabolic Genes in Synechocystis Species PCC 6803. Takashi Osanai, et al. J Biol Chem. 2011 Sep 2;286(35):30962-30971. PMC3162455, F8

Schematic model for changes of sugar catabolism caused by overexpression of SigE. The transcriptions of genes for glycogen catabolism and the OPP pathway are up-regulated by overexpression of SigE. Increased protein levels of the enzymes of glycogen catabolism and the OPP pathway enhance glycogen degradation. FbaII is down-regulated by SigE overexpression. The up-regulation of sugar catabolism changes metabolite levels in the TCA cycle. Enzymes or metabolites that increase or decrease by the overexpression of SigE are shown in red or blue, respectively. G6P, glucose 6-phosphate; F6P, fructose 6-phosphate; F1,6P, fructose 1,6-bisphosphate; DHAP, dihydroxyacetone phosphate; GAP, glyceraldehyde 3-phosphate; 6PG, 6-phosphogluconate.

Text mining of the figure suggests these Homo sapiens genes: G6PD, RASA1
